Lactic acid bacteria differentially regulate filamentation in two heritable cell types of the human fungal pathogen Candida albicans
Lactic acid bacteria differentially regulate filamentation in two heritable cell types of the human fungal pathogen Candida albicans. Weihong Liang, et al. Mol Microbiol. ;102(3):506-519. PMC5074855, Fig. 7

Regulatory pathways of LAB- or lactic acid-induced opaque cell filamentation. The cAMP signaling pathway plays a positive role, while Bcr1, Nrg1, Cup9, and Rfg1 play a repressing role in the regulation of opaque cell filamentaion. White-opaque switching regulatory loop adapted from the reference ().

Text mining of the figure suggests these Homo sapiens genes: NRG1, TPK1, AA2
